ybfG to ybfE operon
Bacillus subtilis 168, SubtiWiki

Genes in order:
1. ybfG (BSU_02200): putative pepdidoglycan binding protein
2. ybfF (BSU_02190): unknown
3. ybfE (BSU_02180): unknown
